MazF-mt9 expression leads to the reduced synthesis of enzymes involved in cholesterol catabolism
Proteomics reveals coordinated stress adaptation by a MazF toxin to conserve carbon, sustain central metabolism, and preserve PDIM biosynthesis in Mycobacterium tuberculosis. Bruno L. Abbadi, et al. mSystems. 2026 Apr;11(4). PMC13098245, F10

MazF-mt9 expression leads to the reduced synthesis of enzymes involved in cholesterol catabolism. Mtb cholesterol side-chain degradation pathway (37); steps following cholest-4-en-3-one only illustrate the fate of the acyl side chain (gray oval) with the remaining rings represented as “R.” Known enzymatic steps are shown; the triple arrows denote multiple undefined steps. The rings are once again shown on AD (4-androstenedione, middle right) after the second triple-arrow step. Dark green-boxed enzymes, down 1.5-fold or more (log2 fold change ≤ −0.58) and statistically significant (q-value ≤0.05); light green-boxed enzymes were downregulated to a lesser degree but also statistically significant (q-value ≤0.05). β-Oxidation represented here by four arrows, details included in Fig. 7 and 8. The three propionyl-CoAs generated in this pathway are boxed in gray for emphasis. The fate of DOHNAA is not known, while HHD (dotted box) generates propionyl-CoA and pyruvate. ADD, 1,4-androstenedione; 9OHADD, 9-hydroxy-1,4-androstene-3,17-dione; 3-HSA, 3-hydroxy-9,10-seconandrost-1,3,5(10)-triene-9,17-dione; 3,4-DHSA, 3,4-dihydroxy-9,10-seconandrost-1,3,5(10)-triene-9,17-dione; 4,9-DHSA, 4,9-dihydroxy-9,10-seconandrost-1,3,5(10)-triene-9,17-dione; DOHNAA, 9,17-dioxo-1,2,3,4,10,19-hexanorandrostan-5-oic acid; HHD, 2-hydroxy-hexa-2,4-dienoic acid. Created with ChemDraw 22.2.0
